Organism: Homo sapiens
Source: PhosphoSitePlus regulatory sites

Modified sites with a known effect (1):
- S318 phosphorylation: GNSDSSSsQPLRTEN | function: molecular association, regulation | process: cell cycle regulation; DNA repair, induced | protein binding: MRE11A (induced) | note: interaction with ubiquitinated MRE11A | PMID 30612738

Protein: UBQLN4 (ubiquilin 4)
UniProt: Q9NRR5
